Text mining of the figure suggests these Homo sapiens genes: CTSL, NLN, ATP8A2, DECR1, CCL28, C5, PLAC8, FPGT, MSX2, POLR3H, CNOT11

Caption: The metabolic pathway of isoprenoid biosynthesis is divided into three distinct parts. The carbon flux to the isoprenoids pathway supplies the necessary precursors and cofactors for the MVA/MEP pathways, which then produce the common precursors DMAPP and IPP. These two precursors are then condensed to generate GPP, FPP, GGPP, and GFPP, which are catalyzed to form various isoprenoids. 2-C-methyl-d-erythritol-4-phosphate (MEP), mevalonate (MVA). Isopentenyl PyroPhosphate (IPP). DiMethylallyl PyroPhosphate (DMAPP). MeVAlonate-5-diphosphate (MVAPP). MeVAlonate-5-Phosphate (MVAP). 3-Hydroxy-3-MethylGlutaryl-CoA (HMG-CoA). AcetoAcetyl-CoA (AcAcCoA). (E)−4-Hydroxy-3-Methyl-But-2-enyl diphosphate (HMBPP). 2-C-Methyl-D-Erythritol 2,4-cyclodiphosphate (ME-cPP). 4-(cytidine-5ʹ-diphospho)−2-C-methyl-D-Erythritol (CDP-ME). 1-Deoxy-d Xylulose 5-Phosphate (DXP). Glyceraldehyde-3-Phosphate (G3P). Geranyl diphosphate (GPP). Farnesyl diphosphate (FPP). GeranylGeranyl diphosphate (GGPP). GeranylFarnesyl diphosphate (GFPP)
Paper: Progress and prospects in metabolic engineering approaches for isoprenoid biosynthesis in microalgae. Sonia Mohamadnia, et al. Biotechnol Biofuels Bioprod. 2025;18(NA). PMC12175399, F1
Pathway figure: Metabolic pathway of isoprenoid biosynthesis is divided into three distinct parts
